Text mining of the figure suggests these Homo sapiens genes: LPA, EGF, EGFR

Caption: Model of NF-κB activation by the canonical pathway. Stimulation of the surface receptors by different inducers initiates several proximal signaling events resulting in activation of the IκB kinase (IKK) complex, composed of two kinases, IKKα and IKKβ, and the regulatory subunit NF-κB-essential modulator (NEMO). IKK phosphorylates inhibitor of κB (IκB), which leads to its ubiquitination and subsequent degradation. NF-κB is then translocated into nuclei and initiates the target gene transcription. TNFR – tumor necrosis factor receptor; TLR – toll like receptor, LPS – lipopolysaccharide; TCR – T-cell receptor; GPCR – G protein-coupled receptors; LPA - lysophosphatidic acid; EGFR - epidermal growth factor receptor; ITAM - immunoreceptor tyrosine-based activation motif; Ub - ubiquitin.
Paper: NF-κB signaling pathways regulated by CARMA family of scaffold proteins. Marzenna Blonska, et al. Cell Res. 2011 Jan;21(1):55-70. PMC3193407, F1
Pathway figure: NFKB activation by the canonical pathway
